MNXR189066: EC:2.3.1.26

Reaction: hexadecanoyl-CoA + cholesterol = CoA + cholesteryl hexadecanoate
Mass and charge balanced.
Compounds:
- hexadecanoyl-CoA (MNXM1106160; chebi:57379), C37H62N7O17P3S, charge -4, SMILES CCCCCCCCCCCCCCCC(=O)SCCNC(=O)CCNC(=O)[C@H](O)C(C)(C)COP(=O)([O-])OP(=O)([O-])OC[C@H]1O[C@@H](N2C=NC3=C2N=CN=C3N)[C@H](O)[C@@H]1OP(=O)([O-])[O-]
- cholesterol (MNXM726122; chebi:16113), C27H46O, charge 0, SMILES CC(C)CCC[C@@H](C)[C@H]1CC[C@H]2[C@@H]3CC=C4C[C@@H](O)CC[C@]4(C)[C@H]3CC[C@]12C
- CoA (MNXM727276; chebi:57287), C21H32N7O16P3S, charge -4, SMILES CC(C)(COP(=O)([O-])OP(=O)([O-])OC[C@H]1O[C@@H](N2C=NC3=C2N=CN=C3N)[C@H](O)[C@@H]1OP(=O)([O-])[O-])[C@@H](O)C(=O)NCCC(=O)NCCS
- cholesteryl hexadecanoate (MNXM730833; chebi:3663), C43H76O2, charge 0, SMILES CCCCCCCCCCCCCCCC(=O)O[C@H]1CC[C@@]2(C)C(=CC[C@H]3[C@@H]4CC[C@H]([C@H](C)CCCC(C)C)[C@@]4(C)CC[C@@H]32)C1
EC numbers: 2.3.1.26 (sterol O-acyltransferase)

The same reaction in each source database:
- BiGG r1164 (EC:2.3.1.26): Coenzyme A + Cholesterol-ester-palm = Chsterol c + Palmitoyl-CoA (n-C16:0CoA)
- MetaCyc RXN-20231: palmitoyl-CoA + cholesterol => cholesteryl palmitate + coenzyme A
- Rhea 42792: cholesterol + hexadecanoyl-CoA = cholesteryl hexadecanoate + CoA
- VMH r1164: cholesterol + Palmitoyl-CoA (n-C16:0CoA) => Coenzyme A + Cholesterol-ester-palm
